Pathway figure: Systematic Interrogation of the Temperature Perturbation in the Insulin Signaling Pathway for Optogenetic Stimulation
Paper: Systematic Interrogation of the Temperature Perturbation in the Insulin Signaling Pathway for Optogenetic Stimulation. Qi Dong, et al. Cells. 2022 Oct;11(19):3136. PMC9564263, F1
Candidate Homo sapiens genes, from OCR of the figure and alias matching: INSR, IRS1, PDK1, GSK3B

Caption: Schematic diagram of insulin signaling pathway activation. Insulin secreted by pancreatic islet beta cells binds to INSR and activates it. The activated cytoplasmic kinase domain of INSR phosphorylates IRS1, triggering different downstream signaling pathways. Among them are the IRS1-phosphatidyl inositol 3-kinase (PI3K)-Akt pathway, which regulates insulin metabolism, and the SHC-Ras-MAPK pathway responsible for growth and differentiation, which are two of the most critical kinase-dependent pathways triggered by insulin stimulation.
